MNXR181631: alcohol dehydrogenase [NAD(P)+]

Reaction: NADH (MNXM10) + H(+) (MNXM1) + (S)-lactaldehyde (MNXM732880) = (R)-propane-1,2-diol (MNXM1364596) + NAD(+) (MNXM8)
Mass and charge balanced.
Compounds:
- NADH (MNXM10; chebi:57945), C21H27N7O14P2, charge -2, SMILES NC(=O)C1=CN([C@@H]2O[C@H](COP(=O)([O-])OP(=O)([O-])OC[C@H]3O[C@@H](N4C=NC5=C4N=CN=C5N)[C@H](O)[C@@H]3O)[C@@H](O)[C@H]2O)C=CC1
- H(+) (MNXM1; mnx:PROTON), H, charge 1, SMILES [H+]
- (S)-lactaldehyde (MNXM732880; chebi:18041), C3H6O2, charge 0, SMILES C[C@H](O)C=O
- (R)-propane-1,2-diol (MNXM1364596; chebi:28972), C3H8O2, charge 0, SMILES C[C@@H](O)CO
- NAD(+) (MNXM8; chebi:57540), C21H26N7O14P2, charge -1, SMILES NC(=O)C1=CC=C[N+]([C@@H]2O[C@H](COP(=O)([O-])OP(=O)([O-])OC[C@H]3O[C@@H](N4C=NC5=C4N=CN=C5N)[C@H](O)[C@@H]3O)[C@@H](O)[C@H]2O)=C1
EC numbers: 1.1.1.71 (alcohol dehydrogenase [NAD(P)(+)])

The same reaction in each source database:
- ModelSEED rxn36305 (alcohol dehydrogenase [NAD(P)+]; ALCOHOL-DEHYDROGENASE-NADP+-RXN.c.metaexp.CPD-8891_LACTALD_NAD_NADH; alcohol dehydrogenase [NAD(P)]; alcohol:NAD(P)+ oxidoreductase; aldehyde reductase (NADPH/NADH); retinal reductase): NAD + (R)-1,2-Propanediol = NADH + H+ + L-Lactaldehyde
